MNXR202160: reaction in the MetaNetX namespace

Reaction: (R)-salsolinol [side 1] = (R)-salsolinol [side 2]
Mass and charge balanced. Transport between compartments.
Compounds:
- (R)-salsolinol (MNXM1368687; chebi:194082), C10H14NO2, charge 1, SMILES C[C@H]1[NH2+]CCC2=C1C=C(O)C(O)=C2

The same reaction in each source database:
- Rhea 74791: (R)-salsolinol(in) = (R)-salsolinol(out)
